MNXR160105: O-antigen group O:6 14 polymerase yielding a very long O antigen chain length (100 repeat units)

Reaction: Periplasmic O antigen group O:6 14 polysaccharide with a very long chain length (100 repeat units) + 99 undecaprenyl diphosphate = 100 Periplasmic O antigen group O:6 14 repeat unit on undecaprenyl diphosphate carrier
Not balanced or not checked.
Compounds:
- Periplasmic O antigen group O:6 14 polysaccharide with a very long chain length (100 repeat units) (MNXM1092404; biggM:OA6_14_VL)
- undecaprenyl diphosphate (MNXM1364680; chebi:53042), C55H92O7P2, charge 0, SMILES CC(C)=CCCC(C)=CCCC(C)=CCCC(C)=CCCC(C)=CCCC(C)=CCCC(C)=CCCC(C)=CCCC(C)=CCCC(C)=CCCC(C)=CCOP(=O)(O)OP(=O)(O)O
- Periplasmic O antigen group O:6 14 repeat unit on undecaprenyl diphosphate carrier (MNXM1094391; biggM:udcpdglcnac_b1_3_man_a1_2_man_a1_2_man)

The same reaction in each source database:
- BiGG OA6_14PVL (O-antigen group O:6 14 polymerase yielding a very long O antigen chain length (100 repeat units)): 99 Undecaprenyl diphosphate + Periplasmic O antigen group O:6 14 polysaccharide with a very long chain length (100 repeat units) = 100 Periplasmic O antigen group O:6 14 repeat unit on undecaprenyl diphosphate carrier
